Curated chemical-gene interactions, Comparative Toxicogenomics Database
Organism: Bos taurus

Interactions in context:
- ALB protein results in increased hydrolysis of the compound (PMID 20211614)

Compound: Carbaryl (MeSH D012721)
